EC 6.1.1.19: arginine-tRNA ligase (BRENDA) (part 3 of 4)
Reaction: ATP + L-arginine + tRNAArg = AMP + diphosphate + L-arginyl-tRNAArg

Function:
- physiological function (the enzyme participates in conferring L-canavanine resistance); Caryedes brasiliensis [Leisinger 2013]
- physiological function (the free form of human cytoplasmic arginyl-tRNA synthetase participates in ubiquitin-dependent protein degradation by offering arginyl-tRNAArg to arginyl-tRNA transferase, ATE1, overview); Homo sapiens [Yang 2010]
- physiological function (the mRNA encoding the N-terminal extension region of the enzyme has the capacity to independently recruit the E. coli ribosome); Homo sapiens [Yang 2014]
- physiological function (the rrt-1 gene, encoding arginyl-tRNA synthetase, acutely controls hypoxic sensitivity); Caenorhabditis elegans [Anderson 2009]

Expression:
- down-regulated (at 24 h, the expression levels of enzyme protein and mRNA in ischemic penumbral tissues are lower than those in normal tissue); Rattus norvegicus [Fu 2014a]
- down-regulated (ischemic preconditioning can inhibit the increased enzyme activity and down-regulate enzyme expression of ischemia-insulted neurons); Rattus norvegicus [Shen 2016]
- up-regulated (prolonged ischemia insult can induce an escalating activity of the enzyme and leads to enzyme over-expression in primary cultured neurons); Rattus norvegicus [Shen 2016]

Localisation:
- cytoplasm; Homo sapiens, Caryedes brasiliensis [Zheng 2006, Yang 2010, Leisinger 2013, Kim 2014, Yang 2014]
- cytosol; Homo sapiens, Plasmodium falciparum [Ling 2005, Jain 2016]
- mitochondrion; Homo sapiens, Caryedes brasiliensis [Edvardson 2007, Leisinger 2013]

Source tissue:
- brain; Rattus norvegicus [Fu 2014a]
- embryonic fibroblast; Homo sapiens [Zheng 2006]
- erythroleukemia cell; Mus musculus [Norcum 1989]
- fibroblast; Homo sapiens [Edvardson 2007]
- germ (embryos); Triticum aestivum [Carias 1978]
- HEK-293 cell; Homo sapiens [Zheng 2006, Xu 2015]
- Hep-G2 cell; Homo sapiens [Zheng 2006]
- hepatoma cell; Homo sapiens [Zheng 2006]
- larva; Caryedes brasiliensis [Leisinger 2013]
- leaf (enzyme expression); Canavalia ensiformis [Hogg 2008]
- liver; Rattus norvegicus, Oryctolagus cuniculus, Mus musculus [Sivaram 1988, Huang 1991, Berbec 1989, Berg 1993, Deutscher 1982, Vellekamp 1985, Glinski 1979, Van Dang 1982]
- neuron; Rattus norvegicus [Shen 2016]
- SH-SY5Y cell; Homo sapiens [Xu 2015]

Post-translational modification:
- glycoprotein (3.5% carbohydrate: mannose and N-acetylglucosamine); Rattus norvegicus [Van Dang 1982]
- lipoprotein high molecular weight aminoacyl-tRNA synthetase complex contains lipid. Delipidation does not affect the size or activity of the complex, but a variety of functional and structural properties of individual synthetases in the complex are altered: sensitivity to salts plus detergents, temperature inactivation, hydrophobicity, sensitivity to protease digestion; Rattus norvegicus [Sivaram 1988]

Variants:
- 2 mutant enzymes with reduced affinity for Arg, one mutant with reduced affinity for arginine-tRNAArg and reduced aminoacylation in vivo for two of the five isoaccepting species of tRNAArg; Escherichia coli [Williams 1973a]
- biosynthetic preparation of an enzyme where Trp are replaced by 4-fluorotryptophane; Escherichia coli [Zhang 1999]
- isolation of 26 mutants by random mutagenesis; Saccharomyces cerevisiae [Geslain 2000]
- argS MA5002 (mutant argS MA5002 differs from the wild-type ArgRS structural gene by one mutation, a substitution of an Arg by a Ser at position 134. It exhibits a 4times to 6times as low activity and a 5times as high Km value for ATP as the wild-type enzyme in aminoacylation and ATP-diphosphate exchange, Km values for Arg and tRNAArg remain unaltered); Escherichia coli [Eriani 1990]
- C320A (slight effect on activity); Escherichia coli [Liu 1999]
- C537A (slight effect on activity); Escherichia coli [Liu 1999]
- C599Y (expression in Saccharomices cerevisiae, shows reduced activity and stability); Cricetulus griseus [Lazard 2000]
- D118A (the mutation results in a 2fold increase in binding affinity); Escherichia coli [Bi 2014]
- D317A (inactive); Escherichia coli [Bi 2014]
- DELTA1-73 (KM-value for tRNAArg is 1.2fold higher than the wild-type value, turnover number is 1.4fold higher); Cricetulus sp. [Guigou 2004]
- DELTANArgRS (lacking the N-terminal side from the 91st residue); Pyrococcus horikoshii [Konno 2009]
- DELTANhcArgRS (N-terminal 72-amino acid deletion mutant with higher specific activity than the wild type enzyme); Homo sapiens [Zheng 2006]
- G136K (inactive enzyme); Geobacillus stearothermophilus [Li 2003]
- K116G (expression of the mutant in Escherichia coli); Thermus thermophilus [Sekine 2001]
- K382A (half as active as the native enzyme); Geobacillus stearothermophilus [Li 2003]
- K385A (inactive enzyme); Geobacillus stearothermophilus [Li 2003]
- M460V (mutant cannot suppress the effect of the expression of FTOR126, a variant of the wild type tRNAArg); Escherichia coli [Kiga 2001]
- N79D (can use tRNAArg with G20 as substrate); Thermus thermophilus [Shimada 2001b]
- N79E (can use tRNAArg with G20 or U20 as substrate); Thermus thermophilus [Shimada 2001b]
- N79K (can use tRNAArg with G20 as substrate); Thermus thermophilus [Shimada 2001b]
- N79Q (can use tRNAArg with G20 as substrate); Thermus thermophilus [Shimada 2001b]
- N79R (can use tRNAArg with G20 or U20 as substrate); Thermus thermophilus [Shimada 2001b]
- R324A (inactive); Escherichia coli [Bi 2014]
- RARSL (the RARSL mutation in the mitochondrial arginyltRNA synthetase gene is associated with pontocerebellar hypoplasia); Homo sapiens [Edvardson 2007]
- W162A (expression in Escherichia coli, 23% of wild-type activity); Escherichia coli [Zhang 1998]
- W172A (expression in Escherichia coli); Escherichia coli [Zhang 1998]
- W228A (expression in Escherichia coli); Escherichia coli [Zhang 1998]
- W349A (expression in Escherichia coli); Escherichia coli [Zhang 1998]
- W446A (expression in Escherichia coli); Escherichia coli [Zhang 1998]
- Y313A (the mutation results in a merely 2fold reduction in binding affinity); Escherichia coli [Bi 2014]
- Y524D (mutant cannot suppress the effect of the expression of FTOR126, a variant of the wild type tRNAArg); Escherichia coli [Kiga 2001]
- Y77A (inactive mutant); Thermus thermophilus [Shimada 2001b]
- Y77F (slight effect on activity); Thermus thermophilus [Shimada 2001b]

Subunits:
- cognate tRNA induces dimerization; Geobacillus stearothermophilus [Godeau 1980]
- enzyme is part of a high molecular mass aminoacyl-tRNA synthetase complex, which has a coherent structure that can be visualized by electron microscopy; Mus musculus [Norcum 1989]
- x * 43000 (alpha, catalytic subunit) + x * 78000, (beta, exhibits no significant activity), SDS-PAGE; Geobacillus stearothermophilus [Godeau 1976]
- x * 60000, free enzyme; Rattus norvegicus [Huang 1991]
- x * 64700, mitochondrial enzyme, calculated from amino acid sequence; Caryedes brasiliensis [Leisinger 2013]
- x * 66200, SDS-PAGE; Homo sapiens [Fu 2014b]
- x * 70000, SDS-PAGE; Rattus norvegicus [Shen 2016]
- x * 72000, SDS-PAGE; Homo sapiens [Yang 2014]
- x * 72000, component of the multienzyme aminoacyl-tRNA synthetase complex, the 12000 MW NH2-terminal extension makes this form much more hydrophobic than the smaller one, SDS-PAGE; Rattus norvegicus [Huang 1991]
- x * 76700, cytoplasmic enzyme, calculated from amino acid sequence; Caryedes brasiliensis [Leisinger 2013]
- monomer (1 * 55000, SDS-PAGE); Mycolicibacterium smegmatis [Char 1986]
- monomer (1 * 59000, SDS-PAGE); Geobacillus stearothermophilus [Godeau 1980]
- monomer (1 * 60000, SDS-PAGE); Escherichia coli, Rattus norvegicus [Charlier 1979, Deutscher 1982]
- monomer (1 * 62800, SDS-PAGE); Geobacillus stearothermophilus [Li 2003]
- monomer (1 * 69000, SDS-PAGE); Plasmodium falciparum [Jain 2016]
- monomer (1 * 70000, PAGE after dissociation); Triticum aestivum [Carias 1978]
- monomer (1 * 72000, SDS-PAGE); Saccharomyces pastorianus [Thiebe 1983]
- monomer (1 * 74000, SDS-PAGE); Saccharomyces pastorianus [Gangloff 1976]
- monomer (X-ray diffraction); Saccharomyces cerevisiae [Cavarelli 1998, Delagoutte 2000b]

Molecular weight:
- 240000 Da (gel filtration); Rattus norvegicus [Glinski 1979]
- 43000 Da (x * 43000 (alpha, catalytic subunit) + x * 78000, (beta, exhibits no significant activity), SDS-PAGE); Geobacillus stearothermophilus [Godeau 1976]
- 50000 Da (gel filtration, enzyme form II); Saccharomyces pastorianus [Thiebe 1983]
- 55000 Da (1 * 55000, SDS-PAGE); Mycolicibacterium smegmatis [Char 1986]
- 56000-63000 Da (gel filtration, sedimentation data); Rattus norvegicus [Deutscher 1982]
- 58000 Da (gel filtration); Saccharomyces pastorianus, Mycolicibacterium smegmatis [Gangloff 1976, Char 1986]
- 59000 Da (gel filtration, sucrose density gradient centrifugation); Geobacillus stearothermophilus [Godeau 1980]
- 60000 Da (1 * 60000, SDS-PAGE); Escherichia coli, Rattus norvegicus [Charlier 1979, Deutscher 1982]
- 60000 Da (x * 60000, free enzyme); Rattus norvegicus [Huang 1991]
- 62800 Da (gel filtration); Geobacillus stearothermophilus [Li 2003]
- 63000 Da (gel filtration); Escherichia coli [Charlier 1979]
- 64700 Da (x * 64700, mitochondrial enzyme, calculated from amino acid sequence); Caryedes brasiliensis [Leisinger 2013]
- 67000 Da (SDS-PAGE, mutant enzyme DELTANhcArgRS); Homo sapiens [Zheng 2006]
- 67400 Da (theoretical); Canavalia ensiformis [Igloi 2009]
- 68000 Da (SDS-PAGE); Escherichia coli [Zhou 2007]
- 68200 Da (theoretical); Glycine max [Igloi 2009]
- 69000 Da (blue native PAGE); Plasmodium falciparum [Jain 2016]
- 69500 Da (X-ray diffraction); Saccharomyces cerevisiae [Cavarelli 1998]
- 70000 Da (gel filtration); Triticum aestivum [Carias 1978]
- 70000-73000 Da (sucrose density gradient centrifugation); Saccharomyces pastorianus [Gangloff 1976]
- 72000 Da (1 * 72000, SDS-PAGE); Saccharomyces pastorianus [Thiebe 1983]
- 72000 Da (x * 72000, component of the multienzyme aminoacyl-tRNA synthetase complex, the 12000 MW NH2-terminal extension makes this form much more hydrophobic than the smaller one, SDS-PAGE); Rattus norvegicus [Huang 1991]
- 73000 Da (electrophoresis in variably cross-linked gels); Triticum aestivum [Carias 1978]
- 74000 Da (1 * 74000, SDS-PAGE); Saccharomyces pastorianus [Gangloff 1976]
- 75000 Da (SDS-PAGE, wild type enzyme); Homo sapiens [Zheng 2006]
- 76700 Da (x * 76700, cytoplasmic enzyme, calculated from amino acid sequence); Caryedes brasiliensis [Leisinger 2013]
- 78000 Da (x * 43000 (alpha, catalytic subunit) + x * 78000, (beta, exhibits no significant activity), SDS-PAGE); Geobacillus stearothermophilus [Godeau 1976]
- 80000 Da (gel filtration, enzyme form I); Saccharomyces pastorianus [Thiebe 1983]

pH optimum:
- 7.5 (aminoacylaion assay); Pyrococcus horikoshii [Konno 2009]
- 7.5 (aminoacylation); Saccharomyces pastorianus [Gangloff 1976]
- 7.5 (aminoacylation assay); Canavalia ensiformis, Glycine max [Igloi 2009]
- 7.5 (assay at); Homo sapiens, Methanothermobacter thermautotrophicus [Yang 2010, Godinic-Mikulcic 2011]
- 8; Rattus norvegicus [Vellekamp 1985]
- 8.1-8.5; Escherichia coli [Charlier 1979]
- 8.2 (about); Canavalia ensiformis [Hogg 2008]

pH range:
- 6.5-9.5 (activity range, pH-profile, overview); Canavalia ensiformis [Hogg 2008]

Temperature optimum:
- 30 °C (aminoacylation assay); Canavalia ensiformis, Glycine max [Igloi 2009]
- 30 °C (assay at); Canavalia ensiformis [Hogg 2008]
- 37 °C (assay at); Homo sapiens [Yang 2010]
- 50 °C (assay at); Methanothermobacter thermautotrophicus [Godinic-Mikulcic 2011]
- 55 °C; Geobacillus stearothermophilus [Parfait 1973]
- 55 °C (activity three-fold higher than at 37°C); Geobacillus stearothermophilus [Li 2003]
- 65 °C (aminoacylaion assay); Pyrococcus horikoshii [Konno 2009]

Temperature range:
- Arg and tRNA show synergistic protection at Arg concentrations of 0.1 mM or more, the presence of ATP is absolutely required to induce synergistic protection at lower Arg concentrations; Geobacillus stearothermophilus [Parfait 1973]
- tRNA protects from heat inactivation above 1 mg/ml; Geobacillus stearothermophilus [Parfait 1973]
- 35 °C (35°C: about 50% of maximal activity, 70°C: rapid drop of activity above); Geobacillus stearothermophilus [Parfait 1973]

pI:
- 6.4 (cytoplasmic enzyme, calculated from amino acid sequence); Caryedes brasiliensis [Leisinger 2013]
- 8.8 (mitochondrial enzyme, calculated from amino acid sequence); Caryedes brasiliensis [Leisinger 2013]

Thermal stability:
- tRNA reduces thermal inactivation, reduced glutathione effectively protects the enzyme from thermal inactivation, zinc or Triton X-100 increases thermal inactivation; Oryctolagus cuniculus [Berbec 1989]
- 20 °C (24 h, stable, without glycerol); Saccharomyces pastorianus [Gangloff 1976]
- 37 °C (20 min, 25% loss of activity of high MW form, 50% loss of activity of low MW form); Oryctolagus cuniculus [Berbec 1989]
- 37 °C (stable for 6 h); Cricetulus griseus [Lazard 2000]
- 43 °C (melting temperature); Plasmodium falciparum [Jain 2016]
- 65 °C (stable for 10 min); Geobacillus stearothermophilus [Li 2003]
- 70 °C (stable up to); Geobacillus stearothermophilus [Parfait 1973]
- 74.5 °C (50% inactivation, when the temperature is raised gradually at the rate of 1°C/min); Geobacillus stearothermophilus [Parfait 1973]

Stability:
- affected by repeated freeze-thaw cycles; Escherichia coli [Charlier 1979]
- complexed arginyl-tRNA synthetase is more stable than the free enzyme; Oryctolagus cuniculus [Berbec 1989]
- degradation of the enzyme during purification may be due to the influence of the immobilized tRNA, and is enhanced by high salt concentrations; Mus musculus [Berg 1993]
- not affected by four freeze-thaw cycles; Saccharomyces pastorianus [Gangloff 1976]
- presence of ribosomes or of high concentrations of albumin oppose the conformational change of arginyl-tRNA synthetase which results in a loss of activity when the enzyme is incubated at low concentrations; Triticum aestivum [Carias 1978]
- reduced glutathione effectively protects the enzyme from thermal inactivation; Oryctolagus cuniculus [Berbec 1989]
- tRNA reduces thermal inactivation; Oryctolagus cuniculus [Berbec 1989]
- zinc or Triton X-100 increases thermal inactivation; Oryctolagus cuniculus [Berbec 1989]

Storage:
- -20°C, 50% glycerol, stable for at least 3 months; Rattus norvegicus [Deutscher 1982]
- -20°C, 50% v/v glycerol, stable for at least 6 months; Escherichia coli [Charlier 1979]
- -25°C, less than 30% loss of activity after 6 months; Geobacillus stearothermophilus [Parfait 1972]
- -75°C, stable for at least 3 months; Rattus norvegicus [Deutscher 1982]

Crystal structure:
- a crystal structure of a complex of Arg-tRNA synthetase, tRNAArgCCU, and the ATP analog ANP is determined to 2.0 A resolution; Pyrococcus horikoshii [Konno 2009]
- apo, L-arginine-complexed, and L-canavanine-complexed forms of the cytoplasmic free enzyme isoform, hanging drop vapor diffusion method, using 0.085 mM sodium citrate tribasic dehydrate (pH 5.7), 24% (w/v) polyethylene glycol 4000, 0.17 M ammonium acetate, and 15% (v/v) glycerol; Homo sapiens [Kim 2014]
- crystal structure solved by multiple isomorphous replacement; Thermus thermophilus [Shimada 2001b]
- crystallization of a ternary complex formed by arginyl-tRNA synthetase, tRNAArg and L-arginine by the hanging-drop vapour-diffusion method; Saccharomyces cerevisiae [Delagoutte 2000b]
- crystallized by the hanging-drop vapour-diffusion method using ethylene glycol as precipitant; Thermus thermophilus [Shimada 2001a]
- different tRNA acceptor stem helices are crystalized; Escherichia coli [Eichert 2009b]
- hanging drop vapour diffusion method in complex form with tRNAArg at pH 5.6 using ammonium sulfate as a precipitating agent; Escherichia coli [Zhou 2007]
- multisynthetase complex subcomplex comprising arginyl-tRNA synthetase, glutaminyl-tRNA synthetase, and the auxiliary factor aminoacyl tRNA synthetase complex-interacting multifunctional protein 1, hanging drop vapor diffusion method, using 5-10% (w/v) methylpentenediol, 0.1 M Tris HCl (pH 7.4), 0.2 M NaCl; Homo sapiens [Fu 2014b]
- sitting drop vapor diffusion method, using 50 mM HEPES (pH 7.2), 100 mM sodium acetate, 22% (w/v) PEG 3350; Escherichia coli [Bi 2014]
- the tRNAArg microhelices RR-1660 and RR-1662 are crystalized; Escherichia coli [Eichert 2009a]
- three different crystal forms crystallized by the hanging-drop vapour-diffusion method; Saccharomyces cerevisiae [Delagoutte 2000a]
- using the hanging-drop vapour-diffusion method; Saccharomyces cerevisiae [Cavarelli 1998]

Cloning:
- arginyl tRNA synthetase and an N-terminally truncated derivative with a deletion of the 73 N-terminal amino acids, expression in Escherichia coli; Cricetulus sp. [Guigou 2004]
- construction of pMFT7H6-hcArgRS by inserting the full-length hcArgRS gene into the gap between NcoI and BamH1 of vector pMFT7H6. Expression of His-tagged wild-type full-length and truncated mutant enzymes in Escherichia coli strain BL21-CodonPlus (DE3)-RIL; Homo sapiens [Yang 2010]
- deduced amino acid sequence shows 87.7% identity to the CHO enzyme and 37.7% identity to the homologous Escherichia coli enzyme; Homo sapiens [Girjes 1995]
- expressed in Escherichia coli; Homo sapiens [Zheng 2006]
- expressed in Escherichia coli BL21 Codon Plus RP cells; Canavalia ensiformis, Glycine max, Escherichia coli [Aldinger 2012]
- expressed in Escherichia coli BL21(DE3) cells; Escherichia coli, Homo sapiens [Bi 2014, Yang 2014]
- expressed in Escherichia coli Rosetta(DE3) cells; Homo sapiens [Kim 2014, Fu 2014b]
- expressed in Escherichia coli strain MT 102; Escherichia coli [Zhou 2007]
- expression in Escherichia coli of a His-tagged recombinant enzyme, the enzyme has 73% homology with respect to Bacillus subtilis ArgRS, and 22% with respect to Escherichia coli; Geobacillus stearothermophilus [Li 2003]
- expression of 26 lethal mutants in Escherichia coli; Saccharomyces cerevisiae [Geslain 2000]
- expression of GST-tagged MtArgRS in Escherichia coli strain BL21(DE3), co-expression of MtArgRS with seryl-tRNA synthetase, MtSerRS, EC 6.1.1.11, from in the Saccharomyces cerevisiae two-hybrid system using yeast strain MaV203; Methanothermobacter thermautotrophicus [Godinic-Mikulcic 2011]
- expression of the native and mutant enzymes in Saccharomyces cerevisiae; Cricetulus griseus [Lazard 2000]
- expression of the wild type and K116G mutant in Escherichia coli; Thermus thermophilus [Sekine 2001]
- full-length enzyme and mutant DELTA1-72 tagged with green fluorescence protein, expression in 293 T cells, exclusively in cytosol; Homo sapiens [Ling 2005]
- gene argS, DNA and amino acid sequence determination and analysis, expression of N-terminally HIS-/thioredoxin-tagged enzyme in Escherichia coli strain BL21; Canavalia ensiformis [Hogg 2008]
- into the TOPO vector and subsequently into the vector pET28c for expression in Escherichia coli BL21DE3codon+ cells; Pyrococcus horikoshii [Konno 2009]
- into the vector pET32a for expression in Escherichia coli BL21 cells; Canavalia ensiformis, Glycine max [Igloi 2009]
- overexpressed in Escherichia coli under the control of the T7 promoter; Thermus thermophilus [Shimada 2001a]
- overexpression in Escherichia coli; Escherichia coli [Zhang 1999]
- overexpression in Escherichia coli of wild type and several mutant enzymes; Thermus thermophilus [Shimada 2001b]
- overexpression of the wild type and the argS1 mutant enzymes in Escherichia coli; Escherichia coli [Kiga 2001]

Purification:
- 72000 MW form; Rattus norvegicus [Huang 1991]
- affinity column chromatography, ion-exchange column chromatography, and Superdex 200 gel filtration; Plasmodium falciparum [Jain 2016]
- DEAE-Sepharose CL-6B column chromatography; Escherichia coli [Zhou 2007]
- DEAE-Sepharose CL-6B column chromatography, hydroxylapatite chromatography, Sepharose CL-2B column chromatography, and Sephacryl S-300 gel filtration; Escherichia coli [Airas 2006]
- HiTrap Q column chromatography and Superdex 200 gel filtration; Homo sapiens [Kim 2014]
- large-scale; Saccharomyces pastorianus [Gangloff 1976]
- Ni-NTA column chromatography; Homo sapiens [Yang 2014]
- Ni-NTA column chromatography and Source 15Q column chromatography; Glycine max [Aldinger 2012]
- Ni-NTA column chromatography and Source15Q column chromatography; Canavalia ensiformis, Escherichia coli [Aldinger 2012]
- Ni-NTA Superflow resin chromatography and dialysis against 20 mM potassium phosphate buffer (pH 7.5); Homo sapiens [Zheng 2006]
- Ni2+ column chromatography, Mono-Q column chromatography, and Superdex 200 gel filtration; Homo sapiens [Fu 2014b]
- Ni2+-NTA affinity resin column chromatography and Superdex 200 gel filtration; Escherichia coli [Bi 2014]
- Ni2+-NTA agarose column chromatography; Saccharomyces cerevisiae [Akahoshi 2011]
- on a Ni2+-nitrilotriacetic superflow, a Resource Q, a Hitrap heparin, and a hydroxyapatite column; Pyrococcus horikoshii [Konno 2009]
- partial purification of recombinant enzymes using DEAE-Sepharose and Blue-Sepharose column chromatography; Escherichia coli [Zhang 1998]
- purification of a His-tagged recombinant enzyme using Ni-nitrilotriacetic acid agarose affinity chromatography; Geobacillus stearothermophilus [Li 2003]
- purification of the native and mutant enzymes expressed in Saccharomices cerevisiae, using Q-Sepharose and S-Sepharose chromatography; Cricetulus griseus [Lazard 2000]
- purification of the wild type and K116G mutant, expressed in Escherichia coli, by DEAE-Sephacel and PhenylSuperose column chromatography; Thermus thermophilus [Sekine 2001]
- recombinant GST-tagged MtArgRS from Escherichia coli strain BL21(DE3) by glutathione affinity chromatograophy. GST-MtArgRS shows the ability to co-purify with His-tagged MtSerRS by nickel affinity chromatography, co-elution of the two enzymes during gel filtration; Methanothermobacter thermautotrophicus [Godinic-Mikulcic 2011]
- recombinant His-tagged wild-type full-length and truncated mutant enzymes from Escherichia coli strain BL21-CodonPlus (DE3)-RIL by nickel affinity chromatography and gel filtration; Homo sapiens [Yang 2010]
- soluble recombinant N-terminally HIS-/thioredoxin-tagged enzyme from Escherichia coli strain BL21 by metal affinity chromatography, tag cleavage by thrombin; Canavalia ensiformis [Hogg 2008]
- two active forms which are interconvertible, I and II; Saccharomyces pastorianus [Thiebe 1983]
- using chromatography on Ni-nitrilotriacetic acid agarose; Escherichia coli [Kiga 2001]
- utilizing the His-tag, the tag is removed by thrombin treatment; Canavalia ensiformis [Igloi 2009]
- utilizing the His-tag, the tag is removed by thrombin treatment, furthermore a Source15Q column is used; Glycine max [Igloi 2009]

References:
[Norcum 1989] Norcum, M.T. Isolation and electron microscopic characterization of the high molecular mass aminoacyl-tRNA synthetase complex from murine erythroleukemia cells (1989), J. Biol. Chem., 264, 15043-15051.
[Sivaram 1988] Sivaram, P.; Vellekamp, G.; Deutscher, M.P. A role for lipids in the functional and structural properties of the rat liver aminoacyl-tRNA synthetase complex (1988), J. Biol. Chem., 263, 18891-18896.
[Thiebe 1983] Thiebe, R. Arginyl-tRNA synthetase from brewer's yeast. Purification, properties, and steady-state mechanism (1983), Eur. J. Biochem., 130, 517-524.
[Girjes 1995] Girjes, A.A.; Hobson, K.; Chen, P.; Lavin, M.F. Cloning and chracterization of cDNA encoding a human arginyl-tRNA synthetase (1995), Gene, 27, 347-350.
[Huang 1991] Huang, S.; Deutscher, M.P. The NH2-terminal extension of rat liver arginyl-tRNA synthetase is responsible for its hydrophobic properties (1991), Biochem. Biophys. Res. Commun., 180, 702-708.
[Berbec 1989] Berbec, H.; Paszkowska, A. Comparison of the thermolability and hydrophobic properties of high- and low-molecular-weight forms of rabbit liver arginyl-tRNA synthetase (1989), Mol. Cell. Biochem., 86, 125-133.
[Berg 1993] Berg, B.H. Degradation of the arginyl-tRNA synthetase protein during purification by affinity chromatography on immobilized total tRNA and immobilized tRNA, specific for arginyl-tRNA synthetase (1993), Biochem. Mol. Biol. Int., 31, 219-228.
[Eriani 1990] Eriani, G.; Dirheimer, G.; Gangloff, J. Structure-function relationship of arginyl-tRNA synthetase from Escherichia coli: isolation and characterization of the argS mutation MA5002 (1990), Nucleic Acids Res., 18, 1475-1479.
[Parfait 1972] Parfait, R.; Grosjean, H. Arginyl-transfer ribonucleic-acid synthetase from Bacillus stearothermophilus. Purification, properties and mechanism of action (1972), Eur. J. Biochem., 30, 242-249.
[Williams 1973a] Williams, A.L.; Williams, L.S. Control of arginine biosynthesis in Escherichia coli: characteriation of arginyl-transfer ribonucleic acid synthetase mutants (1973), J. Bacteriol., 113, 1433-1441.
[Parfait 1973] Parfait, R. Arginyl-tRNA synthetase from Bacillus stearothermophilus: heat inactivation and substrate induced protection (1973), FEBS Lett., 29, 323-325.
[Godeau 1976] Godeau, J.M. Arginyl-tRNA synthetase from Bacillus stearothermophilus: subunit structure of enzyme (1976), FEBS Lett., 62, 190-193.
[Gangloff 1976] Gangloff, J.; Schutz, A.; Dirheimer, G. Arginyl-tRNA synthetase from baker's yeast. Purification and some properties (1976), Eur. J. Biochem., 65, 177-182.
[Carias 1978] Carias, J.R.; Mouricout, M.; Quintard, B.; Thomes, J.C.; Julien, R. Leucyl-tRNA and arginyl-tRNA synthetases of wheat germ. Inactivation and ribosome effects (1978), Eur. J. Biochem., 87, 583-590.
[Charlier 1979] Charlier, J.; Gerlo, E. Arginyl-tRNA synthetase from Escherichia coli K12. Purification, properties, and sequence of substrate addition (1979), Biochemistry, 18, 3171-3178.
[Godeau 1980] Godeau, J.M. Arginyl-transfer ribonucleic acid synthetase of Bacillus stearothermophilus. Purification and kinetic analysis (1980), Eur. J. Biochem., 103, 169-177.
[Deutscher 1982] Deutscher, M.P.; Ni, R.C. Purification of a low molecular weight form of rat liver arginyl-tRNA synthetase (1982), J. Biol. Chem., 257, 6003-6006.
[Vellekamp 1985] Vellekamp, G.; Sihag, R.K.; Deutscher, M.P. Comparison of the complexed and free forms of rat liver arginyl-tRNA synthetase and origin of the free form (1985), J. Biol. Chem., 260, 9843-9847.
[Char 1986] Char, S.; Gopinathan, K.P. Arginyl-tRNA synthetase from Mycobacterium smegmatis SN2: purification and kinetic mechanism (1986), J. Biochem., 100, 349-357.
[Glinski 1979] Glinski, R.L.; Gainey, P.C.; Mawhinney, T.P.; Hilderman, R.H. Evidence that lysyl- and/or arginyl-tRNA synthetases from rat liver contain carbohydrate (1979), Biochem. Biophys. Res. Commun., 88, 1052-1061.
[Van Dang 1982] Van Dang, C.; Mawhinney, T.P.; Hilderman, R.H. Characterization of a homogeneous arginyl- and lysyl-tRNA synthetase complex isolated from rat liver. Arginyl- and lysyl-tRNA synthetases contain carbohydrates (1982), Biochemistry, 21, 4891-4895.
[Delagoutte 2000a] Delagoutte, B.; Keith, G.; Moras, D.; Cavarelli, J. Crystallization and preliminary X-ray crystallographic analysis of yeast arginyl-tRNA synthetase-yeast tRNAArg complexes (2000), Acta Crystallogr. Sect. D, 56, 492-494.
[Shimada 2001a] Shimada, A.; Nureki, O.; Dohmae, N.; Takio, K.; Yokoyama, S. Gene cloning, expression, crystallization and preliminary X-ray analysis of Thermus thermophilus arginyl-tRNA synthetase (2001), Acta Crystallogr. Sect. D, 57, 272-275.
[Li 2003] Li, J.; Yao, Y.N.; Liu, M.F.; Wang, E.D. Arginyl-tRNA synthetase with signature sequence KMSK from Bacillus stearothermophilus (2003), Biochem. J., 376, 773-779.
[Liu 1999] Liu, M.; Huang, Y.; Wu, J.; Wang, E.; Wang, Y. Effect of cysteine residues on the activity of arginyl-tRNA synthetase from Escherichia coli (1999), Biochemistry, 38, 11006-11011.
[Zhang 1998] Zhang, Q.S.; Wang, E.D.; Wang, Y.L. The role of tryptophan residues in Escherichia coli arginyl-tRNA synthetase (1998), Biochim. Biophys. Acta, 1387, 136-142.
[Cavarelli 1998] Cavarelli, J.; Delagoutte, B.; Eriani, G.; Gangloff, J.; Moras, D. L-arginine recognition by yeast arginyl-tRNA synthetase (1998), EMBO J., 17, 5438-5448.
[Delagoutte 2000b] Delagoutte, B.; Moras, D.; Cavarelli, J. tRNA aminoacylation by arginyl-tRNA synthetase: induced conformations during substrates binding (2000), EMBO J., 19, 5599-5610.
[Kiga 2001] Kiga, D.; Sakamoto, K.; Sato, S.; Hirao, I.; Yokoyama, S. Shifted positioning of the anticodon nucleotide residues of amber suppressor tRNA species by Escherichia coli arginyl-tRNA synthetase (2001), Eur. J. Biochem., 268, 6207-6213.
[Sekine 2001] Sekine, S.; Shimada, A.; Nureki, O.; Cavarelli, J.; Moras, D.; Vassylyev, D.G.; Yokoyama, S. Crucial role of the high-loop lysine for the catalytic activity of arginyl-tRNA synthetase (2001), J. Biol. Chem., 276, 3723-3726.
[Lazard 2000] Lazard, M.; Agou, F.; Kerjan, P.; Mirande, M. The tRNA-dependent activation of arginine by arginyl-tRNA synthetase requires inter-domain communication (2000), J. Mol. Biol., 302, 991-1004.
[Zhang 1999] Zhang, Q.S.; Shen, L.; Wang, E.D.; Wang, Y.L. Biosynthesis and characterization of 4-fluorotryptophan-labeled Escherichia coli arginyl-tRNA synthetase (1999), J. Protein Chem., 18, 187-192.
[Shimada 2001b] Shimada, A.; Nureki, O.; Goto, M.; Takahashi, S.; Yokoyama, S. Structural and mutational studies of the recognition of the arginine tRNA-specific major identity element, A20, by arginyl-tRNA synthetase (2001), Proc. Natl. Acad. Sci. USA, 98, 13537-13542.
[Geslain 2000] Geslain, R.; Martin, F.; Delagoutte, B.; Cavarelli, J.; Gangloff, J.; Eriani, G. In vivo selection of lethal mutations reveals two functional domains in arginyl-tRNA synthetase (2000), RNA, 6, 434-448.
[Guigou 2004] Guigou, L.; Shalak, V.; Mirande, M. The tRNA-interacting factor p43 associates with mammalian arginyl-tRNA synthetase but does not modify its tRNA aminoacylation properties (2004), Biochemistry, 43, 4592-4600.
[Ling 2005] Ling, C.; Yao, Y.N.; Zheng, Y.G.; Wei, H.; Wang, L.; Wu, X.F.; Wang, E.D. The C-terminal appended domain of human cytosolic leucyl-tRNA synthetase is indispensable in its interaction with arginyl-tRNA synthetase in the multi-tRNA synthetase complex (2005), J. Biol. Chem., 280, 34755-34763.
[Edvardson 2007] Edvardson, S.; Shaag, A.; Kolesnikova, O.; Gomori, J.M.; Tarassov, I.; Einbinder, T.; Saada, A.; Elpeleg, O. Deleterious mutation in the mitochondrial arginyl-transfer RNA synthetase gene is associated with pontocerebellar hypoplasia (2007), Am. J. Hum. Genet., 81, 857-862.
[Zhou 2007] Zhou, M.; Azzi, A.; Xia, X.; Wang, E.D.; Lin, S.X. Crystallization and preliminary X-ray diffraction analysis of E. coli arginyl-tRNA synthetase in complex form with a tRNAArg (2007), Amino Acids, 32, 479-482.
[Zheng 2006] Zheng, Y.G.; Wei, H.; Ling, C.; Xu, M.G.; Wang, E.D. Two forms of human cytoplasmic arginyl-tRNA synthetase produced from two translation initiations by a single mRNA (2006), Biochemistry, 45, 1338-1344.
[Airas 2006] Airas, R.K. Analysis of the kinetic mechanism of arginyl-tRNA synthetase (2006), Biochim. Biophys. Acta, 1764, 307-319.
[Hogg 2008] Hogg, J.; Schiefermayr, E.; Schiltz, E.; Igloi, G.L. Expression and properties of arginyl-tRNA synthetase from jack bean (Canavalia ensiformis) (2008), Protein Expr. Purif., 61, 163-167.
[Eichert 2009a] Eichert, A.; Schreiber, A.; Fuerste, J.P.; Perbandt, M.; Betzel, C.; Erdmann, V.A.; Foerster, C. Escherichia coli tRNA(Arg) acceptor-stem isoacceptors: comparative crystallization and preliminary X-ray diffraction analysis (2009), Acta Crystallogr. Sect. F, 65, 98-101.
[Eichert 2009b] Eichert, A.; Perbandt, M.; Oberthuer, D.; Schreiber, A.; Fuerste, J.P.; Betzel, C.; Erdmann, V.A.; Foerster, C. Crystal structure of the E. coli tRNA(Arg) aminoacyl stem isoacceptor RR-1660 at 2.0 A resolution (2009), Biochem. Biophys. Res. Commun., 385, 84-87.
[Igloi 2009] Igloi, G.L.; Schiefermayr, E. Amino acid discrimination by arginyl-tRNA synthetases as revealed by an examination of natural specificity variants (2009), FEBS J., 276, 1307-1318.
[Konno 2009] Konno, M.; Sumida, T.; Uchikawa, E.; Mori, Y.; Yanagisawa, T.; Sekine, S.; Yokoyama, S.; Yokoyama, S. Modeling of tRNA-assisted mechanism of Arg activation based on a structure of Arg-tRNA synthetase, tRNA, and an ATP analog (ANP) (2009), FEBS J., 276, 4763-4779.
[Anderson 2009] Anderson, L.L.; Mao, X.; Scott, B.A.; Crowder, C.M. Survival from hypoxia in C. elegans by inactivation of aminoacyl-tRNA synthetases (2009), Science, 323, 630-633.
[Yang 2010] Yang, F.; Xia, X.; Lei, H.Y.; Wang, E.D. Hemin binds to human cytoplasmic arginyl-tRNA synthetase and inhibits its catalytic activity (2010), J. Biol. Chem., 285, 39437-39446.
[Godinic-Mikulcic 2011] Godinic-Mikulcic, V.; Jaric, J.; Hausmann, C.D.; Ibba, M.; Weygand-Durasevic, I. An archaeal tRNA-synthetase complex that enhances aminoacylation under extreme conditions (2011), J. Biol. Chem., 286, 3396-3404.
[Akahoshi 2011] Akahoshi, A.; Suzue, Y.; Kitamatsu, M.; Sisido, M.; Ohtsuki, T. Site-specific incorporation of arginine analogs into proteins using arginyl-tRNA synthetase (2011), Biochem. Biophys. Res. Commun., 414, 625-630.
[Aldinger 2012] Aldinger, C.A.; Leisinger, A.K.; Igloi, G.L. The influence of identity elements on the aminoacylation of tRNAArg by plant and Escherichia coli arginyl-tRNA synthetases (2012), FEBS J., 279, 3622-3638.
[Leisinger 2013] Leisinger, A.K.; Janzen, D.H.; Hallwachs, W.; Igloi, G.L. Amino acid discrimination by the nuclear encoded mitochondrial arginyl-tRNA synthetase of the larva of a bruchid beetle (Caryedes brasiliensis) from northwestern Costa Rica (2013), Insect Biochem. Mol. Biol., 43, 1172-1180.
[Bi 2014] Bi, K.; Zheng, Y.; Gao, F.; Dong, J.; Wang, J.; Wang, Y.; Gong, W. Crystal structure of E. coli arginyl-tRNA synthetase and ligand binding studies revealed key residues in arginine recognition (2014), Protein Cell, 5, 151-159.
[Kim 2014] Kim, H.S.; Cha, S.Y.; Jo, C.H.; Han, A.; Hwang, K.Y. The crystal structure of arginyl-tRNA synthetase from Homo sapiens (2014), FEBS Lett., 588, 2328-2334 .
[Yang 2014] Yang, F.; Ji, Q.Q.; Ruan, L.L.; Ye, Q.; Wang, E.D. The mRNA of human cytoplasmic arginyl-tRNA synthetase recruits prokaryotic ribosomes independently (2014), J. Biol. Chem., 289, 20953-20959 .
[Xu 2015] Xu, H.; Malinin, N.L.; Awasthi, N.; Schwarz, R.E.; Schwarz, M.A. The N terminus of pro-endothelial monocyte-activating polypeptide II (EMAP II) regulates its binding with the C terminus, arginyl-tRNA synthetase, and neurofilament light protein (2015), J. Biol. Chem., 290, 9753-9766 .
[Fu 2014a] Fu, R.; Fan, Y.Z.; Fan, Y.C.; Zhao, H.Y. Expression of arginyl-tRNA synthetase in rats with focal cerebral ischemia (2014), J. Huazhong Univ. Sci. Technol. Med. Sci., 34, 172-175 .
[Shen 2016] Shen, Y.; Zhao, H.Y.; Wang, H.J.; Wang, W.L.; Zhang, L.Z.; Fu, R. Ischemic preconditioning inhibits over-expression of arginyl-tRNA synthetase gene Rars in ischemia-injured neurons (2016), J. Huazhong Univ. Sci. Technol. Med. Sci., 36, 554-557 .
[Fu 2014b] Fu, Y.; Kim, Y.; Jin, K.S.; Kim, H.S.; Kim, J.H.; Wang, D.; Park, M.; Jo, C.H.; Kwon, N.H.; Kim, D.; Kim, M.H.; Jeon, Y.H.; Hwang, K.Y.; Kim, S.; Cho, Y. Structure of the ArgRS-GlnRS-AIMP1 complex and its implications for mammalian translation (2014), Proc. Natl. Acad. Sci. USA, 111, 15084-15089 .
[Jain 2016] Jain, V.; Yogavel, M.; Sharma, A. Dimerization of arginyl-tRNA synthetase by free heme drives its inactivation in Plasmodium falciparum (2016), Structure, 24, 1476-1487 .